Fndc3b (MGI:MGI:1919257)
Organism: Mus musculus
Type: Gene Ontology causal activity model

Annotated activities:
- Fndc3b acts causally upstream of or within substrate adhesion-dependent cell spreading (occurs in fibroblast) [mutant phenotype: PMID 19138685]
- Fndc3b acts causally upstream of or within positive regulation of fibroblast proliferation [mutant phenotype: PMID 19138685]
- Fndc3b acts causally upstream of or within negative regulation of osteoblast differentiation [mutant phenotype: PMID 20493170]
- Fndc3b acts causally upstream of or within cell migration (results in movement of fibroblast) [mutant phenotype: PMID 19138685]
- Fndc3b acts causally upstream of or within type II pneumocyte differentiation [mutant phenotype: PMID 21704616]
- Fndc3b acts causally upstream of or within positive regulation of fat cell differentiation [direct assay: PMID 15527760]
Other statements:
- Fndc3b (located in endoplasmic reticulum (part of fibroblast)) [direct assay: PMID 19138685]